Relations of Homo sapiens TOB1 in Comparative Toxicogenomics Database, through Pathway Commons
Pathway Commons computed the links between genes from records about chemicals. Many just mean that two genes share a chemical or a treatment in the cited papers.

TOB1 has its expression controlled by CRABP2 [PMID 17234770]; ESR2 [PMID 19059307]; TP53 [PMID 15016801].
TOB1 is affected by (-)-epigallocatechin 3-gallate [PMID 22079256]; 17beta-estradiol [PMID 14699072, 15598610]; 2,3,7,8-tetrachlorodibenzodioxine [PMID 16960034, 19465110, 21802500]; 5-fluorouracil; CGP 52608 [PMID 28238834]; N(alpha)-methyl-L-tryptophan [PMID 31054353]; acetylsalicylic acid [PMID 11906190]; aflatoxin B1 [PMID 21641981, 27153756, 33354967]; all-trans-retinoic acid [PMID 33167477]; all-trans-retinol [PMID 17234770]; antimony(0) [PMID 17547211]; aristolochic acid A [PMID 33212167]; arsenite(3-) [PMID 25446091]; atrazine [PMID 22378314]; benzo[a]pyrene [PMID 19770486, 20106945, 21632981, 21802500, 27901495]; benzo[a]pyrene diol epoxide I [PMID 19150397, 20018196, 20382639]; chromium atom [PMID 17547211]; cisplatin [PMID 19561079, 21532991, 24280081]; cobalt dichloride [PMID 19320972]; cocaine [PMID 15009677]; colforsin daropate hydrochloride [PMID 15313392]; cyclosporin A [PMID 20106945, 25562108]; diethylstilbestrol [PMID 15766595]; dipotassium bis[mu-tartrato(4-)]diantimonate(2-) trihydrate [PMID 17547211]; doxorubicin [PMID 29803840].
TOB1 is affected by ethyl methanesulfonate [PMID 23649840]; formaldehyde [PMID 20655997, 23649840]; fulvestrant [PMID 31601247]; hydrogen peroxide [PMID 21179406]; indometacin [PMID 16984733]; irinotecan [PMID 15956246]; leflunomide [PMID 28988120]; methyl methanesulfonate [PMID 23649840]; nickel sulfate [PMID 16780908]; phenol [PMID 17547211]; potassium chromate [PMID 22079256]; potassium dichromate [PMID 17547211]; raloxifene hydrochloride [PMID 19059307]; silicon dioxide [PMID 25895662]; sodium arsenite [PMID 12760830]; tamoxifen [PMID 14699072, 19059307]; temozolomide [PMID 31758290]; torcetrapib [PMID 23228038]; urethane [PMID 28818685]; valproic acid [PMID 23179753, 25979313, 27188386, 28001369]; zoledronic acid [PMID 20977926].
TOB1 is in a complex with RORA.